Target: NRP1+NRP2
Organism: Homo sapiens
Identifier: complex of O14786_O60462

Regulation collected from pathway and interaction resources:
SEMA3C (Semaphorin-3C) acts on NRP1+NRP2 [HPMR; PMID 19887479, 26633812, 27533782, 9331348]

Intercellular roles and location: adhesion, cell adhesion, cell surface, ecm, extracellular, intracellular, ligand, plasma membrane, plasma membrane transmembrane, receptor, receptor regulator, secreted, transmembrane